miR-940 is a new biomarker with tumor diagnostic and prognostic value
miR-940 is a new biomarker with tumor diagnostic and prognostic value. Hongxiang Li, et al. Mol Ther Nucleic Acids. 2021 Sep 3;25:53-66. PMC8192490, F3

miR-940 regulates the biological processes of cells by affecting signaling pathwaysmiR-940 regulates the signal molecules in the Wnt/β-catenin signaling pathway, MAPK signaling pathway, PD-1 checkpoint pathway, and PI3K-Akt signaling pathway.

Automatic matches of the figure's words to Homo sapiens gene names (unchecked): CTNNB1, CCND1, MMP7, STAT3, CDK4, BAX
